FOSB: innate immunity interactions
Curated in InnateDB. Organism: Homo sapiens.

- ELF1 interacts with FOSB (physical association). anti bait coimmunoprecipitation, T cell, peripheral blood mononuclear cell, PMID 7648395